Organism: Saccharopolyspora erythraea (Streptomyces erythraeus)

Member: Erythronolide synthase EryA1, gene eryA, UniProt Q03131, EC 2.3.1.94
  6 (S)-methylmalonyl-CoA + propanoyl-CoA + 6 NADPH + 12 H(+) = 6-deoxyerythronolide B + 6 CO2 + 6 NADP(+) + 7 CoA + H2O [RHEA:23068] PMID:21095573
  Cofactors: pantetheine 4'-phosphate
  Function: Involved in the biosynthesis of antibiotic erythromycin via the biosynthesis of its aglycone precursor, 6-deoxyerythronolide B (6-dEB).
  Evidence for the pathway: curator inference (PMID:17328673, PMID:21095573)
Member: Erythronolide synthase EryA2, gene eryA, UniProt Q03132, EC 2.3.1.94
  6 (S)-methylmalonyl-CoA + propanoyl-CoA + 6 NADPH + 12 H(+) = 6-deoxyerythronolide B + 6 CO2 + 6 NADP(+) + 7 CoA + H2O [RHEA:23068] PMID:21095573
  Cofactors: pantetheine 4'-phosphate
  Function: Involved in the biosynthesis of antibiotic erythromycin via the biosynthesis of its aglycone precursor, 6-deoxyerythronolide B (6-dEB).
  Evidence for the pathway: curator inference (PMID:17328673, PMID:21095573)
Member: Erythronolide synthase EryA3, gene eryA, UniProt Q03133, EC 2.3.1.94
  6 (S)-methylmalonyl-CoA + propanoyl-CoA + 6 NADPH + 12 H(+) = 6-deoxyerythronolide B + 6 CO2 + 6 NADP(+) + 7 CoA + H2O [RHEA:23068] PMID:21095573
  Cofactors: pantetheine 4'-phosphate
  Regulation: Inhibited by diphenyl phosphonates derivatives such as diphenyl allylphosphonate.
  Evidence for the pathway: curator inference (PMID:17328673, PMID:21095573)

Pathway: erythromycin biosynthesis (antibiotic biosynthesis) in Saccharopolyspora erythraea (Streptomyces erythraeus).
